WDR12 (WD repeat domain 12)
Signalling relations curated in SPIKE. Organism: Homo sapiens.

- Interacts with: CSNK2B (IP) [PMID 16713569]; NOTCH1 [PMID 11827460]